tributyltin
Gallus gallus, Comparative Toxicogenomics Database, MeSH C011559

Tributyltin results in increased expression of mRNA:
- ALDH1A2, ARL14EP, ASB6, ATAD2, AVBD10, CD69, GNG2, GRIA2, GULP1, HAUS2, IGFBP7, KCTD1, KDM4A, LARP1B, MAP7, MARK1, MGP, MTFR1L, NFIB, PDK4, PECR, RAE1, RPL24, RPS6, SLC27A6, SLC35E3, TMED7, UTP6, XRN2 (PMID 29191790)

Tributyltin results in decreased expression of mRNA:
- AK1, AVBD6, BMERB1, CHID1, COL18A1, CRIP2, ECHS1, EIF2B4, EPHX2, IL17RC, PBX1A, PEX6, PPP2CA, RPS2, RPS28, SECISBP2L, SIRT5, SLC6A8, YARS (PMID 29191790)

Interactions in context:
- tributyltin binds to and affects the activity of AR protein (PMID 33049310)
- tributyltin binds to and results in decreased activity of ESR1 protein (PMID 33049310)
